7-O-methylluteone epoxide (cpd31917) in ModelSEED biochemistry

formula C21H19O7, charge -1, mass 384.385; SMILES COc1cc2occ(-c3ccc(O)cc3O)c(=O)c2c([O-])c1CC1OC1(C)C; InChIKey UXBCQSBJCZFDLT-UHFFFAOYSA-M

MetaCyc CPD-15819

Formed in:
- NADPH + O2 + H+ + 7-O-Methylluteone => H2O + NADP + 7-O-methylluteone epoxide (rxn43641, EC 1.14.99.34)
Consumed in:
- 2 H+ + 7-O-methylluteone epoxide <=> Dihydrofurano-Derivatives (rxn47829)
- Donor-H2 + 7-O-methylluteone epoxide <=> Acceptor + Dihydrofurano-Derivatives (rxn57953)